Organism: Bradyrhizobium sp. (strain BTAi1 / ATCC BAA-1182)

Sub-pathway: CoA from (R)-pantothenate
Step 1 of 5: Pantothenate kinase, gene coaA (BBta_0140), UniProt A5E8E3, EC 2.7.1.33
  (R)-pantothenate + ATP = (R)-4'-phosphopantothenate + ADP + H(+) [RHEA:16373]
  Location: Cytoplasm
  Evidence for the pathway: by sequence model
Step 4 of 5: Phosphopantetheine adenylyltransferase, gene coaD (BBta_4369), UniProt A5EJR7, EC 2.7.7.3
  (R)-4'-phosphopantetheine + ATP + H(+) = 3'-dephospho-CoA + diphosphate [RHEA:19801]
  Cofactors: Mg(2+)
  Location: Cytoplasm
  Function: Reversibly transfers an adenylyl group from ATP to 4'-phosphopantetheine, yielding dephospho-CoA (dPCoA) and pyrophosphate.
  Evidence for the pathway: by sequence model

Pathway: coenzyme A biosynthesis (cofactor biosynthesis) in Bradyrhizobium sp. (strain BTAi1 / ATCC BAA-1182).
